Curated chemical-gene interactions, Comparative Toxicogenomics Database
Organism: Homo sapiens

The compound binds to protein:
- MTNR1A, MTNR1B (PMID 20399199)

The compound results in decreased activity of protein:
- ABCC1 (PMID 15670588)

Interactions in context:
- the compound inhibits the reaction [Benzo(a)pyrene binds to AHR protein] (PMID 20553787)
- the compound inhibits the reaction [Benzo(a)pyrene results in increased expression of CYP1A1 mRNA] (PMID 20553787)
- the compound inhibits the reaction [Benzo(a)pyrene results in increased expression of CYP1A2 mRNA] (PMID 20553787)
- the compound inhibits the reaction [Benzo(a)pyrene results in increased expression of CYP1B1 mRNA] (PMID 20553787)
- the compound inhibits the reaction [[NQO2 protein results in increased oxidation of 1-benzyl-1,4-dihydronicotinamide] which results in increased reduction of Ubiquinone Q2] (PMID 20399199)
- the compound inhibits the reaction [[NQO2 protein results in increased oxidation of 1-benzyl-1,4-dihydronicotinamide] which results in increased reduction of Vitamin K 3] (PMID 20399199)
- the compound inhibits the reaction [[NQO2 protein results in increased oxidation of nicotinamide-beta-riboside] which results in increased reduction of Ubiquinone Q2] (PMID 20399199)
- the compound inhibits the reaction [[NQO2 protein results in increased oxidation of nicotinamide-beta-riboside] which results in increased reduction of Vitamin K 3] (PMID 20399199)

Compound: chrysoeriol (MeSH C007054)
